EC 2.5.1.30: heptaprenyl diphosphate synthase (BRENDA) (part 1 of 2)
Reaction: (2E,6E)-farnesyl diphosphate + 4 isopentenyl diphosphate = 4 diphosphate + all-trans-heptaprenyl diphosphate
Class: Transferases > Transferring alkyl or aryl groups, other than methyl groups > Transferring alkyl or aryl groups, other than methyl groups (only sub-subclass identified to date)
Synonyms: HepPP synthase, HepPS, heptaprenyl pyrophosphate synthetase, heptaprenylpyrophosphate synthetase
BRENDA pathways: isoprenoid biosynthesis
KEGG pathways: Biosynthesis of secondary metabolites; Terpenoid backbone biosynthesis
MetaCyc pathways: heptaprenyl diphosphate biosynthesis

Protein:
- hepS (P31112), hepT (P31114) (P31112: subunit 1 (gerC1), P31114: subunit 2 (gerC3)); Bacillus subtilis [Zhang 1997]
- hepS (P31112), hepT (P31114) (P31112: subunit 1, P31114: subunit 2); Bacillus subtilis [Takahashi 1980, Zhang 1998, Zhang 1999, Hirooka 2000, Nagaki 2001, Nagaki 2004, Suzuki 2006, Ito 1987, Zhang 2000]
- hepS (P31112), hepT (P31114) (P31112: subunit 1, P31114: subunit 2; PCI-219); Bacillus subtilis, Bacillus subtilis PCI-219 [Sagami 1985]
- hepS (P55784), hepT (P55785) (P55784: subunit 1, P55785: subunit 2); Geobacillus stearothermophilus [Koike-Takeshita 1998, Koike-Takeshita 1995]
- SAOUHSC_01486 (Q2FYG6); Staphylococcus aureus, Staphylococcus aureus NCTC 8325 [Desai 2016]

Reaction and mechanism:
- (2E,6E)-farnesyl diphosphate + 4 isopentenyl diphosphate = 4 diphosphate + all-trans-heptaprenyl diphosphate (a common mechanism controls the product chain length of both short-chain and medium-chain prenyl diphosphate synthases. In wild-type heptaprenyl diphosphate synthase, the prenyl chain can grow on the surface of the small residues at positions 79 and 80, and the elongation is precisely blocked at the length of C35 by Ile76); Bacillus subtilis [Hirooka 2000]
- (2E,6E)-farnesyl diphosphate + 4 isopentenyl diphosphate = 4 diphosphate + all-trans-heptaprenyl diphosphate (enzyme component I, enzyme component II, and farnesyl diphosphate-Mg2+ form a ternary complex during catalysis and that neither isopentenyl diphosphate nor the product, heptaprenyl diphosphate, is included in this complex, which probably represents a catalytically active state of the HepPP synthase. Component I is involved in allylic substrate recognition); Bacillus subtilis [Zhang 1998]
- (2E,6E)-farnesyl diphosphate + 4 isopentenyl diphosphate = 4 diphosphate + all-trans-heptaprenyl diphosphate (initially the substrate farnesyl diphosphate binds to subunit II using Mg2+, followed by the formation of the subunit I-farnesyl diphosphate-Mg2+-subunit II complex); Bacillus subtilis [Suzuki 2006]
- (2E,6E)-farnesyl diphosphate + 4 isopentenyl diphosphate = 4 diphosphate + all-trans-heptaprenyl diphosphate (the C-C bond formation in the heptaprenyl diphosphate synthase reaction takes place at the si face of the double bond of isopentenyl diphosphate); Bacillus subtilis [Ito 1987]

Natural substrates and products:
- (2E,6E)-farnesyl diphosphate + 4 isopentenyl diphosphate -> 4 diphosphate + all-trans-heptaprenyl diphosphate; Bacillus subtilis, Staphylococcus aureus, Staphylococcus aureus NCTC 8325 [Zhang 1998, Desai 2016]
- (2E,6E)-farnesyl diphosphate + 4 isopentenyl diphosphate -> 4 diphosphate + all-trans-heptaprenyl diphosphate (heptaprenyl diphosphate synthase is involved in the biosynthesis of the side chain of menaquinone-7); Bacillus subtilis [Zhang 1997]
- (2E,6E)-farnesyl diphosphate + 4 isopentenyl diphosphate -> 4 diphosphate + all-trans-heptaprenyl diphosphate (synthesis of all-trans-heptaprenyl diphosphate, which is precursor for the side chain of menaquinone-7); Bacillus subtilis, Bacillus subtilis PCI-219 [Sagami 1985]

Substrates and products:
- dimethylallyl diphosphate and geranyl diphosphate, are almost inactive as substrates; Bacillus subtilis [Zhang 1998]
- neither dimethylallyl diphosphate nor geranyl diphosphate is active as primer; Bacillus subtilis, Bacillus subtilis PCI-219 [Sagami 1985]
- no activity with 3-butylbut-3-enyl diphosphate, norfarnesyl diphosphate or norgeranylgeranyl diphosphate; Bacillus subtilis [Nagaki 2004]
- norfarnesyl diphosphate is not accepted as substrate; Bacillus subtilis [Nagaki 2001]
- the enzyme does not catalyze a reaction between isopentenyl diphosphate and either dimethylallyl or geranyl diphosphate; Bacillus subtilis [Takahashi 1980]
- (2E,6E)-farnesyl diphosphate + 3 isopentenyl diphosphate -> 3 diphosphate + all-trans-hexaprenyl diphosphate; Bacillus subtilis [Zhang 2000]
- (2E,6E)-farnesyl diphosphate + 3-ethylbut-3-enyl diphosphate -> diphosphate + (all-E)-3-ethyl-7,11,15-trimethylhexadeca-2,6,10,14-tetraenyl diphosphate; Bacillus subtilis [Nagaki 2001, Nagaki 2004]
- (2E,6E)-farnesyl diphosphate + 3-propylbut-3-enyl diphosphate -> diphosphate + (all-E)-3-propyl-7,11,15-trimethylhexadeca-2,6,10,14-tetraenyl diphosphate; Bacillus subtilis [Nagaki 2004]
- (2E,6E)-farnesyl diphosphate + 4 isopentenyl diphosphate -> 4 diphosphate + all-trans-heptaprenyl diphosphate; Bacillus subtilis, Bacillus subtilis PCI-219, Geobacillus stearothermophilus [Sagami 1985, Zhang 1997, Koike-Takeshita 1998, Zhang 1999, Nagaki 2001, Koike-Takeshita 1995]
- (2E,6E)-farnesyl diphosphate + 4 isopentenyl diphosphate -> 4 diphosphate + all-trans-heptaprenyl diphosphate (initially the substrate farnesyl diphosphate binds to subunit II using Mg2+, followed by the formation of the subunit I-farnesyl diphosphate-Mg2+-subunit II complex); Bacillus subtilis [Suzuki 2006]
- (2E,6E)-farnesyl diphosphate + 4 isopentenyl diphosphate -> 4 diphosphate + all-trans-heptaprenyl diphosphate (the C-C bond formation in the heptaprenyl diphosphate synthase reaction takes place at the si face of the double bond of isopentenyl diphosphate); Bacillus subtilis [Ito 1987]
- (2E,6E)-farnesyl diphosphate + 4 isopentenyl diphosphate -> 4 diphosphate + all-trans-heptaprenyl diphosphate (the enzyme reaction proceeds with an elimination of 2-pro-R hydrogen of isopentenyl diposphate without accumulation of any prenyl diphosphate shorter than C35); Bacillus subtilis [Takahashi 1980]
- (2E,6E)-farnesyl diphosphate + 4 isopentenyl diphosphate -> 4 diphosphate + all-trans-heptaprenyl diphosphate (wild-type enzyme mainly produces heptaprenyl diphosphate (C35, molar ratio, 73%) and does not yield any product longer than heptaprenyl diphosphate); Bacillus subtilis [Hirooka 2000]
- (2E,6E)-farnesyl diphosphate + but-3-enyl diphosphate -> diphosphate + (E)-norgeranylgeranyl diphosphate; Bacillus subtilis [Nagaki 2001]
- (2E,6E)-farnesyl diphosphate + but-3-enyl diphosphate -> diphosphate + E-norgeranylgeranyl diphosphate; Bacillus subtilis [Nagaki 2004]
- all-trans-farnesyl diphosphate + 4 isopentenyl diphosphate -> 4 diphosphate + all-trans-heptaprenyl diphosphate (enzyme component I, enzyme component II, and farnesyl diphosphate-Mg2+ form a ternary complex during catalysis and that neither isopentenyl diphosphate nor the product, heptaprenyl diphosphate, is included in this complex, which probably represents a catalytically active state of the HepPP synthase. Enzyme component I is involved in allylic substrate recognition); Bacillus subtilis [Zhang 1998]
- geranyl diphosphate + 4 isopentenyl diphosphate -> 4 diphosphate + all-trans-hexaprenyl diphosphate (geranyl diphosphate is a poor substrate); Bacillus subtilis [Zhang 2000]
- geranylgeranyl diphosphate + 2 isopentenyl diphosphate -> 2 diphosphate + all-trans-hexaprenyl diphosphate; Bacillus subtilis [Zhang 2000]
- geranylgeranyl diphosphate + 3 isopentenyl diphosphate -> 3 diphosphate + all-trans-heptaprenyl diphosphate; Bacillus subtilis, Bacillus subtilis PCI-219 [Sagami 1985, Zhang 1998]
- geranylgeranyl diphosphate + 3 isopentenyl diphosphate -> 3 diphosphate + all-trans-heptaprenyl diphosphate (the enzyme reaction proceeds with an elimination of 2-pro-R hydrogen of isopentenyl diphosphate without accumulation of any prenyl diphosphate shorter than C35. Poor activity of geranylneryl diphosphate contrast with the high activity of the all-trans isomer is consistent with the proposal that this enzyme catalyzes condensations resulting in trans products); Bacillus subtilis [Takahashi 1980]
- geranylgeranyl diphosphate + isopentenyl diphosphate -> diphosphate + all-trans-heptaprenyl diphosphate + geranylfarnesyl diphosphate (product: wild-type enzyme mainly yields geranylfarnesyl diphosphate (C25, 59%) with a significant amount of heptaprenyl diphosphate (37%)); Bacillus subtilis [Hirooka 2000]

Metals and ions:
- Mg2+ (absolute requirement); Bacillus subtilis [Sagami 1985]
- Mg2+ (required for activity); Staphylococcus aureus [Desai 2016]
- Mg2+ (required, no activation with Mn2+); Bacillus subtilis [Takahashi 1980]
- Mg2+ (requires a divalent cation for the enzymatic activity with an optimal level of 1 mM Mg2+ or 2 mM Mn2+, respectively); Bacillus subtilis [Zhang 1998]
- Mg2+ (this enzyme is composed of two dissociable subunits that exhibit a catalytic activity only when they are associated together in the presence of a cofactor, Mg2+, and a substrate, farnesyl diphosphate. The quartz-crystal microbalance measurement reveals that farnesyl diphosphate is preferentially bound to subunit II in the presence of Mg2+, while the atomic force microscopy measurement shows that the adhesive force between the subunits is observed only in the presence of both Mg2+ and farnesyl diphosphate); Bacillus subtilis [Suzuki 2006]
- Mn2+ (30% of the activation obtained with Mg2+); Bacillus subtilis [Sagami 1985]
- Mn2+ (requires a divalent cation for the enzymatic activity with an optimal level of 1 mM Mg2+ or 2 mM Mn2+, respectively); Bacillus subtilis [Zhang 1998]

Inhibitors (-):
- enzymatic activity is inhibited by each antiserum against component I or component II, indicating that either component I or component II is confirmed immunochemically to be essential for enzymatic activity; Bacillus subtilis [Zhang 1998]
- the most active inhibitors (Ki about 200 nM) are N-alkyl analogs of zoledronate containing C6 alkyl side-chains; Staphylococcus aureus [Desai 2016]
- (2-[3'-[([1,1'-biphenyl]-4-sulfonyl)amino][1,1'-biphenyl]-3-yl]-1-hydroxyethane-1,1-diyl)bis(phosphonic acid); Staphylococcus aureus [Desai 2016]
- 1-(2,2-diphosphonoethyl)-3-(dodecyloxy)pyridin-1-ium; Staphylococcus aureus [Desai 2016]
- 1-(2,2-diphosphonoethyl)-3-(heptyloxy)pyridin-1-ium; Staphylococcus aureus [Desai 2016]
- 1-benzyl-3-(2,2-diphosphonoethyl)-1H-imidazol-3-ium; Staphylococcus aureus [Desai 2016]
- 1-butyl-3-(2,2-diphosphonoethyl)-1H-imidazol-3-ium; Staphylococcus aureus [Desai 2016]
- 1-butyl-3-(2-hydroxy-2,2-diphosphonoethyl)-1H-imidazol-3-ium; Staphylococcus aureus [Desai 2016]
- 1-decyl-3-(2,2-diphosphonoethyl)-1H-imidazol-3-ium; Staphylococcus aureus [Desai 2016]
- 1-decyl-3-(2-hydroxy-2,2-diphosphonoethyl)-1H-imidazol-3-ium; Staphylococcus aureus [Desai 2016]
- 1-dodecyl-3-(2-hydroxy-2,2-diphosphonoethyl)-1H-imidazol-3-ium; Staphylococcus aureus [Desai 2016]
- 1-ethyl-3-(2-hydroxy-2,2-diphosphonoethyl)-1H-imidazol-3-ium; Staphylococcus aureus [Desai 2016]
- 1-heptyl-3-(2-hydroxy-2,2-diphosphonoethyl)-1H-imidazol-3-ium; Staphylococcus aureus [Desai 2016]
- 1-hexyl-3-(2-hydroxy-2,2-diphosphonoethyl)-1H-imidazol-3-ium; Staphylococcus aureus [Desai 2016]
- 3-(2,2-diphosphonoethyl)-1-(4-methoxyphenyl)-1H-imidazol-3-ium; Staphylococcus aureus [Desai 2016]
- 3-(2,2-diphosphonoethyl)-1-dodecyl-1H-imidazol-3-ium; Staphylococcus aureus [Desai 2016]
- 3-(2,2-diphosphonoethyl)-1-ethyl-1H-imidazol-3-ium; Staphylococcus aureus [Desai 2016]
- 3-(2,2-diphosphonoethyl)-1-hexyl-1H-imidazol-3-ium; Staphylococcus aureus [Desai 2016]
- 3-(2,2-diphosphonoethyl)-1-nonyl-1H-imidazol-3-ium; Staphylococcus aureus [Desai 2016]
- 3-(2,2-diphosphonoethyl)-1-octyl-1H-imidazol-3-ium; Staphylococcus aureus [Desai 2016]
- 3-(2,2-diphosphonoethyl)-1-pentadecyl-1H-imidazol-3-ium; Staphylococcus aureus [Desai 2016]
- 3-(2,2-diphosphonoethyl)-1-tetradecyl-1H-imidazol-3-ium; Staphylococcus aureus [Desai 2016]
- 3-(2,2-diphosphonoethyl)-1-tridecyl-1H-imidazol-3-ium; Staphylococcus aureus [Desai 2016]
- 3-(2,2-diphosphonoethyl)-1H-imidazol-3-ium; Staphylococcus aureus [Desai 2016]
- 3-(2-hydroxy-2,2-diphosphonoethyl)-1-methyl-1H-imidazol-3-ium; Staphylococcus aureus [Desai 2016]
- 3-(2-hydroxy-2,2-diphosphonoethyl)-1-nonyl-1H-imidazol-3-ium; Staphylococcus aureus [Desai 2016]
- 3-(2-hydroxy-2,2-diphosphonoethyl)-1-octyl-1H-imidazol-3-ium; Staphylococcus aureus [Desai 2016]
- 3-(2-hydroxy-2,2-diphosphonoethyl)-1-pentadecyl-1H-imidazol-3-ium; Staphylococcus aureus [Desai 2016]
- 3-(2-hydroxy-2,2-diphosphonoethyl)-1-pentyl-1H-imidazol-3-ium; Staphylococcus aureus [Desai 2016]
- 3-(2-hydroxy-2,2-diphosphonoethyl)-1-propyl-1H-imidazol-3-ium; Staphylococcus aureus [Desai 2016]
- 3-(2-hydroxy-2,2-diphosphonoethyl)-1-tetradecyl-1H-imidazol-3-ium; Staphylococcus aureus [Desai 2016]
- 3-(2-hydroxy-2,2-diphosphonoethyl)-1-undecyl-1H-imidazol-3-ium; Staphylococcus aureus [Desai 2016]
- 3-(2-hydroxy-2,2-diphosphonoethyl)-1H-imidazol-3-ium; Staphylococcus aureus [Desai 2016]
- 3-(decyloxy)-1-(2,2-diphosphonoethyl)pyridin-1-ium; Staphylococcus aureus [Desai 2016]
- 3-butoxy-1-(2,2-diphosphonoethyl)pyridin-1-ium; Staphylococcus aureus [Desai 2016]
- [2-[5-(decyloxy)pyridin-3-yl]ethane-1,1-diyl]bis(phosphonic acid); Staphylococcus aureus [Desai 2016]

IC50:
- 0.00083 mM for 3-(2,2-diphosphonoethyl)-1-hexyl-1H-imidazol-3-ium (pH and temperature not specified in the publication, mutant enzyme Y246D); Staphylococcus aureus [Desai 2016]
- 0.001 mM for 1-(2,2-diphosphonoethyl)-3-(heptyloxy)pyridin-1-ium (pH and temperature not specified in the publication, mutant enzyme Y246D); Staphylococcus aureus [Desai 2016]
- 0.0011 mM for 3-(2,2-diphosphonoethyl)-1-dodecyl-1H-imidazol-3-ium (pH and temperature not specified in the publication, mutant enzyme Y246D); Staphylococcus aureus [Desai 2016]
- 0.0012 mM for 1-hexyl-3-(2-hydroxy-2,2-diphosphonoethyl)-1H-imidazol-3-ium (pH and temperature not specified in the publication, mutant enzyme Y246D); Staphylococcus aureus [Desai 2016]
- 0.0016 mM for 3-(2,2-diphosphonoethyl)-1-octyl-1H-imidazol-3-ium (pH and temperature not specified in the publication, mutant enzyme Y246D); Staphylococcus aureus [Desai 2016]
- 0.002 mM for 3-(decyloxy)-1-(2,2-diphosphonoethyl)pyridin-1-ium (pH and temperature not specified in the publication, mutant enzyme Y246D); Staphylococcus aureus [Desai 2016]
- 0.002 mM for 3-butoxy-1-(2,2-diphosphonoethyl)pyridin-1-ium (pH and temperature not specified in the publication, mutant enzyme Y246D); Staphylococcus aureus [Desai 2016]
- 0.0026 mM for 1-heptyl-3-(2-hydroxy-2,2-diphosphonoethyl)-1H-imidazol-3-ium (pH and temperature not specified in the publication, mutant enzyme Y246D); Staphylococcus aureus [Desai 2016]
- 0.0027 mM for 1-decyl-3-(2,2-diphosphonoethyl)-1H-imidazol-3-ium (pH and temperature not specified in the publication, mutant enzyme Y246D); Staphylococcus aureus [Desai 2016]
- 0.0032 mM for 3-(2,2-diphosphonoethyl)-1-nonyl-1H-imidazol-3-ium (pH and temperature not specified in the publication, mutant enzyme Y246D); Staphylococcus aureus [Desai 2016]
- 0.0047 mM for 3-(2-hydroxy-2,2-diphosphonoethyl)-1-octyl-1H-imidazol-3-ium (pH and temperature not specified in the publication, mutant enzyme Y246D); Staphylococcus aureus [Desai 2016]
- 0.0052 mM for 3-(2-hydroxy-2,2-diphosphonoethyl)-1-pentyl-1H-imidazol-3-ium (pH and temperature not specified in the publication, mutant enzyme Y246D); Staphylococcus aureus [Desai 2016]
- 0.0066 mM for 3-(2,2-diphosphonoethyl)-1-tridecyl-1H-imidazol-3-ium (pH and temperature not specified in the publication, mutant enzyme Y246D); Staphylococcus aureus [Desai 2016]
- 0.0067 mM for 3-(2-hydroxy-2,2-diphosphonoethyl)-1-nonyl-1H-imidazol-3-ium (pH and temperature not specified in the publication, mutant enzyme Y246D); Staphylococcus aureus [Desai 2016]
- 0.007 mM for 3-(2-hydroxy-2,2-diphosphonoethyl)-1-undecyl-1H-imidazol-3-ium (pH and temperature not specified in the publication, mutant enzyme Y246D); Staphylococcus aureus [Desai 2016]
- 0.0091 mM for 1-decyl-3-(2-hydroxy-2,2-diphosphonoethyl)-1H-imidazol-3-ium (pH and temperature not specified in the publication, mutant enzyme Y246D); Staphylococcus aureus [Desai 2016]
- 0.017 mM for 3-(2,2-diphosphonoethyl)-1-tetradecyl-1H-imidazol-3-ium (pH and temperature not specified in the publication, mutant enzyme Y246D); Staphylococcus aureus [Desai 2016]
- 0.042 mM for 1-butyl-3-(2,2-diphosphonoethyl)-1H-imidazol-3-ium (pH and temperature not specified in the publication, mutant enzyme Y246D); Staphylococcus aureus [Desai 2016]
- 0.052 mM for 1-butyl-3-(2-hydroxy-2,2-diphosphonoethyl)-1H-imidazol-3-ium (pH and temperature not specified in the publication, mutant enzyme Y246D); Staphylococcus aureus [Desai 2016]
- 0.053 mM for 1-dodecyl-3-(2-hydroxy-2,2-diphosphonoethyl)-1H-imidazol-3-ium (pH and temperature not specified in the publication, mutant enzyme Y246D); Staphylococcus aureus [Desai 2016]
- 0.057 mM for (2-[3'-[([1,1'-biphenyl]-4-sulfonyl)amino][1,1'-biphenyl]-3-yl]-1-hydroxyethane-1,1-diyl)bis(phosphonic acid) (pH and temperature not specified in the publication, mutant enzyme Y246D); Staphylococcus aureus [Desai 2016]
- 0.072 mM for 3-(2,2-diphosphonoethyl)-1-pentadecyl-1H-imidazol-3-ium (pH and temperature not specified in the publication, mutant enzyme Y246D); Staphylococcus aureus [Desai 2016]
- 0.077 mM for 3-(2-hydroxy-2,2-diphosphonoethyl)-1-tetradecyl-1H-imidazol-3-ium (pH and temperature not specified in the publication, mutant enzyme Y246D); Staphylococcus aureus [Desai 2016]
- 0.082 mM for 3-(2-hydroxy-2,2-diphosphonoethyl)-1H-imidazol-3-ium (pH and temperature not specified in the publication, mutant enzyme Y246D); Staphylococcus aureus [Desai 2016]
- 0.082 mM for [2-[5-(decyloxy)pyridin-3-yl]ethane-1,1-diyl]bis(phosphonic acid) (pH and temperature not specified in the publication, mutant enzyme Y246D); Staphylococcus aureus [Desai 2016]
- 0.084 mM for 3-(2,2-diphosphonoethyl)-1-(4-methoxyphenyl)-1H-imidazol-3-ium (pH and temperature not specified in the publication, mutant enzyme Y246D); Staphylococcus aureus [Desai 2016]
- 0.096 mM for 3-(2,2-diphosphonoethyl)-1-ethyl-1H-imidazol-3-ium (pH and temperature not specified in the publication, mutant enzyme Y246D); Staphylococcus aureus [Desai 2016]
- 0.099 mM for 3-(2-hydroxy-2,2-diphosphonoethyl)-1-propyl-1H-imidazol-3-ium (pH and temperature not specified in the publication, mutant enzyme Y246D); Staphylococcus aureus [Desai 2016]
- 0.113 mM for 3-(2-hydroxy-2,2-diphosphonoethyl)-1-pentadecyl-1H-imidazol-3-ium (pH and temperature not specified in the publication, mutant enzyme Y246D); Staphylococcus aureus [Desai 2016]
- 0.117 mM for 1-benzyl-3-(2,2-diphosphonoethyl)-1H-imidazol-3-ium (pH and temperature not specified in the publication, mutant enzyme Y246D); Staphylococcus aureus [Desai 2016]
- 0.12 mM for 1-ethyl-3-(2-hydroxy-2,2-diphosphonoethyl)-1H-imidazol-3-ium (pH and temperature not specified in the publication, mutant enzyme Y246D); Staphylococcus aureus [Desai 2016]
- 0.136 mM for 3-(2,2-diphosphonoethyl)-1H-imidazol-3-ium (pH and temperature not specified in the publication, mutant enzyme Y246D); Staphylococcus aureus [Desai 2016]
- 0.139 mM for 3-(2-hydroxy-2,2-diphosphonoethyl)-1-methyl-1H-imidazol-3-ium (pH and temperature not specified in the publication, mutant enzyme Y246D); Staphylococcus aureus [Desai 2016]
- 0.154 mM for 3-(2,2-diphosphonoethyl)-1H-imidazol-3-ium (pH and temperature not specified in the publication, mutant enzyme Y246D); Staphylococcus aureus [Desai 2016]
- 0.166 mM for 1-(2,2-diphosphonoethyl)-3-(dodecyloxy)pyridin-1-ium (pH and temperature not specified in the publication, mutant enzyme Y246D); Staphylococcus aureus [Desai 2016]

KM:
- 0.0053 mM for (2E,6E)-farnesyl diphosphate (pH 8.5, 37°C, mutant enzyme L107S); Bacillus subtilis [Zhang 1999]
- 0.0056 mM for (2E,6E)-farnesyl diphosphate (pH 8.5, 37°C, mutant enzyme E128V); Bacillus subtilis [Zhang 1999]
- 0.0064 mM for (2E,6E)-farnesyl diphosphate (pH 8.5, 37°C, mutant enzyme D73A); Bacillus subtilis [Zhang 1999]
- 0.0069 mM for (2E,6E)-farnesyl diphosphate (pH 8.5, 37°C, mutant enzyme D97A); Bacillus subtilis [Zhang 1999]
- 0.0071 mM for (2E,6E)-farnesyl diphosphate (pH 8.5, 30°C); Bacillus subtilis [Zhang 1998]
- 0.0072 mM for (2E,6E)-farnesyl diphosphate (pH 8.5, 37°C, mutant enzyme K130I); Bacillus subtilis [Zhang 1999]
- 0.0072 mM for (2E,6E)-farnesyl diphosphate (pH 8.5, 37°C, mutant enzyme L102S); Bacillus subtilis [Zhang 1999]
- 0.0072 mM for (2E,6E)-farnesyl diphosphate (pH 8.5, 37°C, wild-type enzyme); Bacillus subtilis [Zhang 1999]
- 0.0077 mM for (2E,6E)-farnesyl diphosphate (pH 8.5, 37°C, wild-type enzyme); Bacillus subtilis [Zhang 2000]
- 0.0082 mM for (2E,6E)-farnesyl diphosphate (pH 8.5, 37°C, mutant enzyme N127A); Bacillus subtilis [Zhang 1999]
- 0.0083 mM for geranylgeranyl diphosphate (pH 7.5, 37°C); Bacillus subtilis [Takahashi 1980, Sagami 1985]
- 0.0084 mM for (2E,6E)-farnesyl diphosphate (pH 8.5, 37°C, mutant enzyme T76V); Bacillus subtilis [Zhang 1999]
- 0.0085 mM for (2E,6E)-farnesyl diphosphate (pH 8.5, 37°C, mutant enzyme subunit-I(wild-type)/subunit-B(A79F)); Bacillus subtilis [Zhang 2000]
- 0.0085 mM for geranylgeranyl diphosphate (pH 8.5, 30°C); Bacillus subtilis [Zhang 1998]
- 0.0098 mM for (2E,6E)-farnesyl diphosphate (pH 8.5, 37°C, mutant enzyme Y103S); Bacillus subtilis [Zhang 1999]
- 0.0103 mM for (2E,6E)-farnesyl diphosphate (pH 8.5, 37°C, mutant enzyme S100G); Bacillus subtilis [Zhang 1999]
- 0.011 mM for (2E,6E)-farnesyl diphosphate (pH and temperature not specified in the publication); Staphylococcus aureus [Desai 2016]
- 0.0116 mM for (2E,6E)-farnesyl diphosphate (pH 8.5, 37°C, mutant enzyme subunit-I(wild-type)/subunit-B(I76G)); Bacillus subtilis [Zhang 2000]
- 0.0124 mM for (2E,6E)-farnesyl diphosphate (pH 8.5, 37°C, mutant enzyme subunit-I(wild-type)/subunit-II(A79L)); Bacillus subtilis [Zhang 2000]
- 0.0128 mM for isopentenyl diphosphate (pH 7.5, 37°C); Bacillus subtilis [Takahashi 1980, Sagami 1985]
- 0.0133 mM for (2E,6E)-farnesyl diphosphate (pH 7.5, 37°C); Bacillus subtilis [Takahashi 1980, Sagami 1985]
- 0.0134 mM for isopentenyl diphosphate (pH 8.5, 37°C, mutant enzyme K130I); Bacillus subtilis [Zhang 1999]
- 0.0142 mM for isopentenyl diphosphate (pH 8.5, 37°C, mutant enzyme S100G); Bacillus subtilis [Zhang 1999]
- 0.0143 mM for isopentenyl diphosphate (pH 8.5, 37°C, mutant enzyme subunit-I(wild-type)/subunit-II(A79F)); Bacillus subtilis [Zhang 2000]
- 0.0156 mM for isopentenyl diphosphate (pH 8.5, 37°C, mutant enzyme D97A); Bacillus subtilis [Zhang 1999]
- 0.0161 mM for isopentenyl diphosphate (pH 8.5, 37°C, mutant enzyme D73A); Bacillus subtilis [Zhang 1999]
- 0.0167 mM for isopentenyl diphosphate (pH 8.5, 30°C); Bacillus subtilis [Zhang 1998]
- 0.0167 mM for isopentenyl diphosphate (pH 8.5, 37°C, mutant enzyme Y104S); Bacillus subtilis [Zhang 1999]
- 0.0167 mM for isopentenyl diphosphate (pH 8.5, 37°C, wild-type enzyme); Bacillus subtilis [Zhang 1999]
- 0.0168 mM for geranylgeranyl diphosphate (pH 8.5, 37°C, wild-type enzyme); Bacillus subtilis [Zhang 2000]
- 0.0172 mM for isopentenyl diphosphate (pH 8.5, 37°C, mutant enzyme E128V); Bacillus subtilis [Zhang 1999]
- 0.0175 mM for isopentenyl diphosphate (pH 8.5, 37°C, mutant enzyme L107S); Bacillus subtilis [Zhang 1999]
- 0.0183 mM for isopentenyl diphosphate (pH 8.5, 37°C, mutant enzyme T76V); Bacillus subtilis [Zhang 1999]
- 0.0188 mM for isopentenyl diphosphate (pH 8.5, 37°C, mutant enzyme Y103S); Bacillus subtilis [Zhang 1999]
- 0.0194 mM for isopentenyl diphosphate (pH 8.5, 37°C, mutant enzyme L94S); Bacillus subtilis [Zhang 1999]
- 0.0194 mM for isopentenyl diphosphate (pH 8.5, 37°C, mutant enzyme N127A); Bacillus subtilis [Zhang 1999]
- 0.0198 mM for geranylgeranyl diphosphate (pH 8.5, 37°C, mutant enzyme subunit-I(wild-type)/subunit-II(I76G)); Bacillus subtilis [Zhang 2000]
- 0.0198 mM for isopentenyl diphosphate (pH 8.5, 37°C, wild-type enzyme); Bacillus subtilis [Zhang 2000]
- 0.02 mM for (2E,6E)-farnesyl diphosphate (pH 8.5, 37°C, mutant enzyme Y104S); Bacillus subtilis [Zhang 1999]
- 0.0203 mM for isopentenyl diphosphate (pH 8.5, 37°C, mutant enzyme L102S); Bacillus subtilis [Zhang 1999]
- 0.0214 mM for isopentenyl diphosphate (pH 8.5, 37°C, mutant enzyme subunit-I(wild-type)/subunit-II(I76G)); Bacillus subtilis [Zhang 2000]
- 0.0226 mM for isopentenyl diphosphate (pH 8.5, 37°C, mutant enzyme V93G); Bacillus subtilis [Zhang 1999]
- 0.0259 mM for isopentenyl diphosphate (pH 8.5, 37°C, mutant enzyme subunit-I(wild-type)/subunit-II(A79L)); Bacillus subtilis [Zhang 2000]
- 0.0344 mM for geranylgeranyl diphosphate (pH 8.5, 37°C, mutant enzyme subunit-I(wild-type)/subunit-II(A79L)); Bacillus subtilis [Zhang 2000]
- 0.041 mM for isopentenyl diphosphate (pH and temperature not specified in the publication); Staphylococcus aureus [Desai 2016]
- 0.0508 mM for (2E,6E)-farnesyl diphosphate (pH 8.5, 37°C, mutant enzyme L94S); Bacillus subtilis [Zhang 1999]
- 0.0568 mM for geranylgeranyl diphosphate (pH 8.5, 37°C, mutant enzyme subunit-I(wild-type)/subunit-II(A79F)); Bacillus subtilis [Zhang 2000]
- 0.0741 mM for (2E,6E)-farnesyl diphosphate (pH 8.5, 37°C, mutant enzyme V93G); Bacillus subtilis [Zhang 1999]

Function:
- metabolism (the enzyme is involved in the formation of menaquinone, a key electron transporter in many bacteria); Staphylococcus aureus [Desai 2016]
- physiological function (heptaprenyl diphosphate synthase is involved in the biosynthesis of the side chain of menaquinone-7); Bacillus subtilis [Zhang 1997]

Variants:
- elucidation of the mechanism of chain length determination of Bacillus stearothermophilus HepPS by site-directed mutagenesis; Bacillus subtilis [Hirooka 2000]
- several amino acid residues in the larger subunits Bacillus subtilis heptaprenyl diphosphate synthase are selected for substitutions by site-directed mutagenesis and examined by combination with the corresponding wild type or mutated smaller subunits; Bacillus subtilis [Zhang 2000]
- the hybrid-type combination of component I (Bacillus subtilis) and component II (Bacillus stearothermophilus) gives distinct prenyltransferase activity. The hybrid-type enzyme catalyzes the synthesis of heptaprenyl diphosphate and shows moderate heat stability, which is between those of the natural enzymes from Bacillus subtilis and Bacillus stearothermophilus. There is no possibility of forming a hybrid between the heptaprenyl and hexaprenyl diphosphate synthases; Geobacillus stearothermophilus [Koike-Takeshita 1998]
- the hybrid-type combination of component I (Bacillus subtilis) and component II' (Bacillus stearothermophilus) gives distinct prenyltransferase activity. The hybrid-type enzyme catalyzes the synthesis of heptaprenyl diphosphate and shows moderate heat stability, which is between those of the natural enzymes from Bacillus subtilis and Bacillus stearothermophilus; Bacillus subtilis [Nagaki 2001]
- A79F (mutant enzyme subunit-I(wild-type)/subunit-B(A79F). Comparable kinetic constants with those of the wild-type enzyme. Significantly different pattern of product distribution from that of the wild type. The major product is hexaprenyl diphosphate); Bacillus subtilis [Zhang 2000]
- A79L (mutant enzyme subunit-I(wild-type)/subunit-B(A79L). Comparable kinetic constants with those of the wild-type enzyme. Significantly different pattern of product distribution from that of the wild type. The major product is hexaprenyl diphosphate); Bacillus subtilis [Zhang 2000]
- A79Y (single replacement to the aromatic residue at the fourth or the fifth position before the first aspartate-rich motif (FARM), mainly yields a C20 product); Bacillus subtilis [Hirooka 2000]
- D73A (mutant shows similar Km-value for farnesyl diphosphate and Vmax-value compared to the wild-type); Bacillus subtilis [Zhang 1999]
- D97A (mutant enzyme subunit-I(D97A)/subunit-II(wild-type), major products: geranylgeranyl diphosphate, farnesylgeranyl diphosphate, hexaprenyl diphosphate, heptaprenyl diphosphate); Bacillus subtilis [Zhang 2000]
- D97A (reaction products have marked differences in chain length distribution from the wild-type enzyme. D97A produces larger amounts of shorter chain prenyl diphosphates); Bacillus subtilis [Zhang 1999]
- D97A/A79F (mutant enzyme subunit-I(97A)/subunit-II(A79F) forms exclusively geranylgeranyl diphosphate); Bacillus subtilis [Zhang 2000]
- D97A/A79L (mutant enzyme subunit-I(D97A)/subunit-II(A79L), the final product is farnesylgeranyl diphosphate, increase in the production of geranylgeranyl diphosphate); Bacillus subtilis [Zhang 2000]
- E128V (mutant shows similar Km-value for farnesyl diphosphate and Vmax-value compared to the wild-type); Bacillus subtilis [Zhang 1999]
- I76G (can catalyze condensations of isopentenyl diphosphate beyond the native chain length of C35. With farnesyl diphosphate as allylic substrate the mutant enzyme largely produces (all-trans)-octaprenyl diphosphate (C40, 21%) with a small amount of solanesyl diphosphate (C45, 5.3%). With geranylgeranyl diphosphate as allylic substrate the mutant enzyme yields solanesyl diphosphate (33%) as the main product with a large amount of (all-trans)-octaprenyl diphosphate (21%)); Bacillus subtilis [Hirooka 2000]
- K130I (mutant shows similar Km-value for farnesyl diphosphate and Vmax-value compared to the wild-type); Bacillus subtilis [Zhang 1999]
- L94S (9fold lower Vmax values and 7fold higher Km-values for the allylic substrate farnesyl diphosphate compared to wild-type enzyme); Bacillus subtilis [Zhang 1999]
- N127A (mutant shows similar Km-value for farnesyl diphosphate and Vmax-value compared to the wild-type); Bacillus subtilis [Zhang 1999]
- S80F (single replacement to the aromatic residue at the fourth or the fifth position before the first aspartate-rich motif (FARM), mainly yields a C20 product); Bacillus subtilis [Hirooka 2000]
- T76V (mutant shows similar Km-value for farnesyl diphosphate and Vmax-value compared to the wild-type); Bacillus subtilis [Zhang 1999]
- V76I (mutant enzyme subunit-I(wild-type)/subunit-II(A79L), octaprenyl diphosphate is the final product with farnesyl diphosphate as allylic primer); Bacillus subtilis [Zhang 2000]
- V93G (16fold lower Vmax values and 10fold higher Km-values for the allylic substrate farnesyl diphosphate compared to wild-type enzyme); Bacillus subtilis [Zhang 1999]
- Y103S (mutant enzyme subunit-I(Y103S)/subunit-II(wild-type), final product is octaprenyl diphosphate); Bacillus subtilis [Zhang 2000]
- Y103S (reaction products have marked differences in chain length distribution from the wild-type enzyme. Y103S gives octaprenyl diphosphate (C40) as the final product); Bacillus subtilis [Zhang 1999]
- Y104S (5fold lower Vmax values and 3fold higher Km-values for the allylic substrate farnesyl diphosphate compared to wild-type enzyme); Bacillus subtilis [Zhang 1999]

References:
[Takahashi 1980] Takahashi, I.; Ogura, K.; Seto, S. Heptaprenyl pyrophosphate synthetase from Bacillus subtilis (1980), J. Biol. Chem., 255, 4539-4543.
[Sagami 1985] Sagami, I.; Fujii, H.; Koyama, T.; Ogura, K. Heptaprenylpyrophosphate synthetase from Bacillus subtilis (1985), Methods Enzymol., 110, 199-205.
[Zhang 1997] Zhang, Y.W.; Koyama, T.; Ogura, K. Two cistrons of the gerC operon of Bacillus subtilis encode the two subunits of heptaprenyl diphosphate synthase (1997), J. Bacteriol., 179, 1417-1419.
[Zhang 1998] Zhang, Y.W.; Koyama, T.; Marecak, D.M.; Prestwich, G.D.; Maki, Y.; Ogura, K. Two subunits of heptaprenyl diphosphate synthase of Bacillus subtilis form a catalytically active complex (1998), Biochemistry, 37, 13411-13420.
[Koike-Takeshita 1998] Koike-Takeshita, A.; Koyama, T.; Ogura, K. Intersubunit structure within heterodimers of medium-chain prenyl diphosphate synthases. Formation of a hybrid-type heptaprenyl diphosphate synthase (1998), J. Biochem., 124, 790-797.
[Zhang 1999] Zhang, Y.W.; Li, X.Y.; Sugawara, H.; Koyama, T. Site-directed mutagenesis of the conserved residues in component I of Bacillus subtilis heptaprenyl diphosphate synthase (1999), Biochemistry, 38, 14638-14643.
[Hirooka 2000] Hirooka, K.; Ohnuma, S.I.; Koike-Takeshita, A.; Koyama, T.; Nishino, T. Mechanism of product chain length determination for heptaprenyl diphosphate synthase from Bacillus stearothermophilus (2000), Eur. J. Biochem., 267, 4520-4528.
[Nagaki 2001] Nagaki, M.; Kimura, K.; Kimura, H.; Maki, Y.; Goto, E.; Nishino, T.; Koyama, T. Artificial substrates of medium-chain elongating enzymes, hexaprenyl- and heptaprenyl diphosphate synthases (2001), Bioorg. Med. Chem. Lett., 11, 2157-2159.
[Nagaki 2004] Nagaki, M.; Miki, Y.; Nakada, M.; Kawakami, J.; Kitahara, H.; Maki, Y.; Gotoh, Y.; Nishino, T.; Koyama, T. Substrate specificities of several prenyl chain elongating enzymes with respect to 4-methyl-4-pentenyl diphosphate (2004), Biosci. Biotechnol. Biochem., 68, 2070-2075.
[Suzuki 2006] Suzuki, T.; Zhang, Y.W.; Koyama, T.; Sasaki, D.Y.; Kurihara, K. Direct observation of substrate-enzyme complexation by surface forces measurement (2006), J. Am. Chem. Soc., 128, 15209-15214.
[Ito 1987] Ito, M.; Kobayashi, M.; Koyama, T.; Ogura, K. Stereochemical analysis of prenyltransferase reactions leading to (2)- and (E)-polyprenyl chains (1987), Biochemistry, 26, 4745-4750.
[Zhang 2000] Zhang, Y.W.; Li, X.Y.; Koyama, T. Chain length determination of prenyltransferases: both heteromeric subunits of medium-chain (E)-prenyl diphosphate synthase are involved in the product chain length determination (2000), Biochemistry, 39, 12717-12722.
[Koike-Takeshita 1995] Koike-Takeshita, A.; Koyama, T.; Obata, S.; Ogura, K. Molecular cloning and nucleotide sequences of the genes for two essential proteins constituting a novel enzyme system for heptaprenyl diphosphate synthesis (1995), J. Biol. Chem., 270, 18396-18400.
[Desai 2016] Desai, J.; Liu, Y.L.; Wei, H.; Liu, W.; Ko, T.P.; Guo, R.T.; Oldfield, E. Structure, function, and inhibition of Staphylococcus aureus heptaprenyl diphosphate synthase (2016), ChemMedChem, 11, 1915-1923 .